The glutathione cycle and modulating factors
Mapping glutathione utilization in the developing zebrafish (Danio rerio) embryo. Archit Rastogi, et al. Redox Biol. 2019 Sep;26:101235. PMC6581987, F1

The glutathione cycle and modulating factors. The glutathione cycle. Grey italicized text represents names of enzymes involved in the pathway. All the treatments done are highlighted in red. The fluorescent GS-MCB adduct is highlighted in white. (For interpretation of the references to colour in this figure legend, the reader is referred to the Web version of this article.)
